Type: protein
Organism: Homo sapiens

Curated causal relations that act on it:
- ESR1 (Estrogen receptor) increases the expression of [this protein] by transcriptional regulation (indirect).
  Evidence (PMID 17666587; Homo sapiens, breast cancer cell line): Long-range activation of [this protein] by estrogen receptor via three distal consensus estrogen-responsive elements in breast cancer cells. . [this protein] (gene regulated by estrogen in breast cancer 1) is an ER target gene that regulates estrogen-induced proliferation in breast cancer cells.
- NCOA6 (Nuclear receptor coactivator 6) increases the expression of [this protein] by transcriptional regulation.
  Evidence (PMID 31744881; Homo sapiens, Ishikawa cell): Herein, using growth-regulating estrogen receptor binding 1 ([this protein]) as an ERα target gene in Ishikawa cells, we demonstrate that nuclear receptor co-activator 6 (NCOA6) is essential for estradiol (E2)/ERα-activated [this protein] transcription. We found that NCOA6 associates with the [this protein] promoter and enhancer in an E2-independent manner and that NCOA6 knockout reduces chromatin looping, enhancer-promoter interactions, and basal [this protein] expression in the absence of E2.
- AIP (AH receptor-interacting protein) represses the expression of [this protein] by transcriptional regulation (indirect).
  Evidence (PMID 21984905; Homo sapiens, MCF-7 cell): We show that XAP2 is recruited to the promoter of ERα regulated genes like the breast cancer marker gene pS2 or [this protein] and negatively regulate the expression of these genes in MCF-7 cells.

Regulated entity: GREB1
Identifier: Q4ZG55
Protein name: Protein GREB1